# Adrenochrome monoaminoguanidine mesilate hydrate (JAN)
KEGG drug D03272
Also called: Adrenochrome monoguanylhydrazone methanesulfonate monohydrate; S adcar (TN)

Properties:
  Formula: C10H13N5O2. CH4SO3. H2O
  Exact mass: 349.1056
  Mol weight: 349.37

Efficacy:
  Hemostatic, Vascular reinforcement

Class:
  Blood modifier agent
  DG02016  Hemostatics

Classification:
  Drug groups > Blood modifier agent > DG02016  Hemostatics

Comment:
  Carbazochrome derivative

Cross-references:
  PubChem: 17397424
  LigandBox: D03272
